Adra2b
Organism: Mus musculus
Protein name: Alpha-2B adrenergic receptor

Receptors in cell-cell communication lists:
Gnai2 (Guanine nucleotide-binding protein G(i) subunit alpha-2): listed by Baccin 2020, OmniPath ligrecextra; most lists have ligand and receptor the other way round; membrane ligand; curators' verdict: not expressed; PMID 2169434